2,4-dihydroxybenzophenone
organism not stated, Comparative Toxicogenomics Database, MeSH C121479

2,4-dihydroxybenzophenone binds to protein:
- AR (PMID 25349334)

Effects on cell and tissue processes:
- 2,4-dihydroxybenzophenone results in increased positive regulation of intracellular estrogen receptor signaling pathway (PMID 30192161)
